# WNT9B
Organism: Homo sapiens
Protein name: Protein Wnt-9b

Ligands in cell-cell communication lists:
- CER1 (Cerberus): listed by OmniPath ligrecextra; inhibition
- DKK1 (Dickkopf-related protein 1): listed by OmniPath ligrecextra; inhibition; PMID 11448771, 17804805, 22807036
- DKK2 (Dickkopf-related protein 2): listed by OmniPath ligrecextra; inhibition
- DKK4 (Dickkopf-related protein 4): listed by OmniPath ligrecextra; inhibition
- DRAXIN (Draxin): listed by OmniPath ligrecextra; inhibition
- FRZB (Secreted frizzled-related protein 3): listed by OmniPath ligrecextra; inhibition
- IGFBP4 (Insulin-like growth factor-binding protein 4): listed by OmniPath ligrecextra; inhibition
- NOTUM (Palmitoleoyl-protein carboxylesterase NOTUM): listed by OmniPath ligrecextra; inhibition
- PORCN (Protein-serine O-palmitoleoyltransferase porcupine): listed by OmniPath ligrecextra; stimulation
- RSPO1 (R-spondin-1): listed by OmniPath ligrecextra; stimulation
- RSPO2 (R-spondin-2): listed by OmniPath ligrecextra; stimulation
- RSPO3 (R-spondin-3): listed by OmniPath ligrecextra; stimulation
- RSPO4 (R-spondin-4): listed by OmniPath ligrecextra; stimulation
- SERPINF1 (Pigment epithelium-derived factor): listed by OmniPath ligrecextra; inhibition
- SFRP1 (Secreted frizzled-related protein 1): listed by OmniPath ligrecextra; inhibition
- SFRP2 (Secreted frizzled-related protein 2): listed by OmniPath ligrecextra; inhibition
- SFRP4 (Secreted frizzled-related protein 4): listed by OmniPath ligrecextra; inhibition
- SFRP5 (Secreted frizzled-related protein 5): listed by OmniPath ligrecextra; inhibition
- SOST (Sclerostin): listed by OmniPath ligrecextra; inhibition
- SOSTDC1 (Sclerostin domain-containing protein 1): listed by OmniPath ligrecextra; inhibition
- WIF1 (Wnt inhibitory factor 1): listed by OmniPath ligrecextra; inhibition